# Transfer of phosphoribosyl-dephospho-CoA: reactions of human microbiome metabolites

Source: MiMeDB, the Microbial Metabolites Database

## Reactions (main precursor => main product)
L-Serine => diphosphate; enzyme: Phosphoribosyl-dephospho-CoA transferase; found in 17 microbes, among them Klebsiella pneumoniae, Pseudomonas putida, Xanthomonas campestris, Azotobacter vinelandii, Pseudomonas fluorescens, Pseudomonas syringae, Bradyrhizobium japonicum, Xanthomonas citri, Pseudomonas aeruginosa; source RHEA